P. gingivalis (alpha-D-mannosyl)4-[allosaminyl]-phosphoglycerol-lipid A (penta-acylated) (cpd46252) in ModelSEED biochemistry

formula C142H254N3O67P3, charge -6, mass 3168.47; SMILES CCCCCCCCCCCCCCCC(=O)O[C@H](CCCCCCCCCCCC(C)C)CC(=O)N[C@H]1[C@H](OC[C@H]2O[C@H](OP(=O)([O-])[O-])[C@H](NC(=O)C[C@H](O)CCCCCCCCCCCC(C)C)[C@@H](OC(=O)C[C@H](O)CCCCCCCCCCCCC)[C@@H]2O)O[C@H](CO[C@]2(C(=O)[O-])C[C@@H](O[C@]3(C(=O)[O-])C[C@@H](O)[C@@H](O)[C@@H]([C@H](O)CO)O3)[C@@H](OP(=O)([O-])OC[C@H](CO[C@H]3O[C@H](CO)[C@@H](O)[C@@H](O)[C@H]3[NH3+])O[C@H]3O[C@H](CO)[C@@H](O)[C@H](O[C@H]4O[C@H](CO)[C@@H](O)[C@H](O[C@H]5O[C@H](CO)[C@@H](O)[C@H](O[C@H]6O[C@H](CO)[C@@H](O)[C@H](O)[C@@H]6O)[C@@H]5O)[C@@H]4O)[C@@H]3O)[C@@H]([C@H](O)CO)O2)[C@@H](OP(=O)([O-])[O-])[C@@H]1OC(=O)C[C@H](O)CCCCCCCCCC(C)C; InChIKey HJHHAKADPAUJET-NGRQBDBXSA-H

MetaCyc CPD-24254

Formed in:
- 3 GDP-mannose + P. gingivalis alpha-D-mannosyl-[allosaminyl]-phosphoglycerol-lipid A (penta-acylated) <=> 3 GDP + 3 H+ + P. gingivalis (alpha-D-mannosyl)4-[allosaminyl]-phosphoglycerol-lipid A (penta-acylated) (rxn60588)
Consumed in:
- 2 L-1-PHOSPHATIDYL-ETHANOLAMINE + P. gingivalis (alpha-D-mannosyl)4-[allosaminyl]-phosphoglycerol-lipid A (penta-acylated) <=> 2 1,2-Diacyl-sn-glycerol + P. gingivalis uncapped core I-lipid A (penta-acylated) (rxn58342)